Reaction: 16alpha,17beta-estriol 16-O-(beta-D-glucuronate) (MNXM1103684) [side 1] + H(+) (MNXM1) [side 2] + ADP (MNXM40333) [side 2] + phosphate (MNXM9) [side 2] = 16alpha,17beta-estriol 16-O-(beta-D-glucuronate) (MNXM1103684) [side 2] + ATP (MNXM3) [side 2] + H2O (WATER) [side 2]
Mass and charge balanced. Transport between compartments.
Compounds:
- 16alpha,17beta-estriol 16-O-(beta-D-glucuronate) (MNXM1103684; chebi:136650), C24H31O9, charge -1, SMILES C[C@]12CC[C@@H]3C4=C(C=C(O)C=C4)CC[C@H]3[C@@H]1C[C@@H](O[C@@H]1O[C@H](C(=O)[O-])[C@@H](O)[C@H](O)[C@H]1O)[C@@H]2O
- H(+) (MNXM1; mnx:PROTON), H, charge 1, SMILES [H+]
- ADP (MNXM40333; chebi:456216), C10H12N5O10P2, charge -3, SMILES NC1=NC=NC2=C1N=CN2[C@@H]1O[C@H](COP(=O)([O-])OP(=O)([O-])[O-])[C@@H](O)[C@H]1O
- phosphate (MNXM9; chebi:43474), HO4P, charge -2, SMILES [H]OP(=O)([O-])[O-]
- ATP (MNXM3; chebi:30616), C10H12N5O13P3, charge -4, SMILES NC1=NC=NC2=C1N=CN2[C@@H]1O[C@H](COP(=O)([O-])OP(=O)([O-])OP(=O)([O-])[O-])[C@@H](O)[C@H]1O
- H2O (WATER; mnx:WATER), H2O, charge 0, SMILES [H]O[H]

The same reaction in each source database:
- BiGG: ADP C10H12N5O10P2 [cytosol] + H+ [cytosol] + Phosphate [cytosol] + 16-Glucuronide-estriol [extracellular] = ATP C10H12N5O13P3 [cytosol] + H2O H2O [cytosol] + 16-Glucuronide-estriol [cytosol]
- VMH: Water [cytosol] + ATP [cytosol] + 16-Glucuronide-estriol [cytosol] => h [cytosol] + ADP [cytosol] + hydrogenphosphate [cytosol] + 16-Glucuronide-estriol [extracellular]

Names: Glucuronidated compound transport

Source identifiers: BiGG ESTRIOLGLCte, VMH ESTRIOLGLCte
MetaNetX MNXR97956
